Therapeutic implications of targeting the PI3K/AKT pathway
Therapeutic implications of targeting the PI3Kinase/AKT/mTOR signaling module in melanoma therapy. Ali R Jazirehi, et al. Am J Cancer Res. 2012;2(2):178-191. PMC3304564, Figure 2

Therapeutic implications of targeting the PI3K/AKT pathway. Schematic depiction of major components of the AKT signaling module and various pharmacological inhibitors (in various sages of clinical testing) that could potentially interfere with the activity of the AKT pathway. These compounds, alone or combined with various other modalities, may improve treatment efficacy.

Text mining of the figure suggests these Homo sapiens genes: AKT1, MTOR, AKT3, RPTOR, PDK1, AKT2
